enabled by GADD45A Hsap
GO-CAM causal activity model. Organism: Homo sapiens.

Activities:
1. protein sequestering activity, enabled by GADD45A [direct assay: PMID 26636486]
   primary input: BECN1 [PMID 26636486]
2. activity of GADD45A [direct assay: PMID 26636486]
   is causally upstream of or within, negative effect (-) step 3 (autophagy) [direct assay: PMID 26636486]
3. autophagy
   occurs in: cytoplasm [PMID 26636486]

Gene products: BECN1, GADD45A